Isoc2a (MGI:MGI:3609243)
Organism: Mus musculus
Type: Gene Ontology causal activity model

Annotated activities:
- Isoc2a has no recorded molecular function [GO_REF:0000015]
Other statements:
- Isoc2a (located in mitochondrion) [PMID 18614015]